Curated chemical-gene interactions, Comparative Toxicogenomics Database
Organism: Anolis carolinensis

The compound binds to protein:
- ESR1 (PMID 11162928)

Compound: Chlordecone (MeSH D007631)
